MNXR170632: UDP-D-xylose:beta-D-glucoside alpha-1,3-D-xylosyltransferase

Reaction: 3-O-(beta-D-glucosyl)-L-seryl-[EGF-like domain protein] (MNXM1090927) + UDP-alpha-D-xylose (MNXM1363954) = 3-O-[alpha-D-xylosyl-(1->3)-beta-D-glucosyl]-L-seryl-[EGF-like domain protein] (MNXM1090928) + UDP (MNXM1102128)
Not balanced or not checked.
EC numbers: 2.4.2.42 (UDP-D-xylose:beta-D-glucoside alpha-1,3-D-xylosyltransferase)

The same reaction in each source database:
- Rhea 56064: 3-O-(beta-D-glucosyl)-L-seryl-[EGF-like domain protein] + UDP-alpha-D-xylose = 3-O-[alpha-D-xylosyl-(1->3)-beta-D-glucosyl]-L-seryl-[EGF-like domain protein] + UDP + H(+)
